MNXR130593: gingipain R

Reaction: coumarin 120 + t-Butoxycarbonyl-Gln-Gly-Arg = t-Butoxycarbonyl-Gln-Gly-Arg-7-amino-4-methylcoumarin + H2O
Not balanced or not checked.
EC numbers: 3.4.22.37 (gingipain R)

The same reaction in each source database:
- SABIO-RK 11556: H2O + t-Butoxycarbonyl-Gln-Gly-Arg-7-amino-4-methylcoumarin = NH2Mec + t-Butoxycarbonyl-Gln-Gly-Arg
